VEGFA regulates the biological behavior of vascular endothelial cells
Vascular Endothelial Growth Factor A VEGFA Inhibition: An Effective Treatment Strategy for Psoriasis. Ya Chen, et al. Int J Mol Sci. 2024 Jan;25(1). PMC10778864, F4

VEGFA regulates the biological behavior of vascular endothelial cells. Under the stimulation of the upstream signal of HIF-1α, MiR-205-5p, and TRAF3IP2, VEGFA further activates downstream pathways in vascular endothelial cells, such as ERK1/2, PI3K/Akt, FAK, and p38/MAPK, which further regulates the proliferation, migration, and apoptosis of vascular endothelial cells

Automatic matches of the figure's words to Homo sapiens gene names (unchecked): HIF1A, VEGFA, KDR, AKT1, AKT2, AKT3, PIK3CA, PIK3CB, PIK3CD, PIK3CG, PIK3R3, PIK3R4, PIK3R5, PIK3R6, PIK3R1, PIK3R2, PTK2, MAPK3, MAPK1, CRK, MAPK14, AIMP2, GRAP2, AHSA1, POLDIP2, MAPK11, MAPK12, MAPK13, MAPK8, MAPK9, MAPK10
